SOX15: pathway-derived functional interactions
Reactome functional interaction network. Organism: Homo sapiens.

SOX15 is acted on by [expression control] BATF, EBF1, EP300, FOXA1, FOXA2, MYC, NR3C1, RFX5.